Organism: Bos taurus (Bovine)

Sub-pathway: histamine from L-histidine
Step 1 of 1: Histidine decarboxylase, gene HDC, UniProt Q5EA83, EC 4.1.1.22
  L-histidine + H(+) = histamine + CO2 [RHEA:20840]
  Cofactors: pyridoxal 5'-phosphate
  Function: Catalyzes the biosynthesis of histamine from histidine.

Pathway: histamine biosynthesis (amine and polyamine biosynthesis) in Bos taurus (Bovine).
